References for The Stress-inducible Transmembrane Protein (TMPIT1) Family (TC 9.B.112)

Batrakou, D.G., J.I. de Las Heras, R. Czapiewski, R. Mouras, and E.C. Schirmer. (2015). TMEM120A and B: Nuclear Envelope Transmembrane Proteins Important for Adipocyte Differentiation. PLoS One 10: e0127712. 26024229